Possible Homo sapiens genes, matched automatically to the figure's text: TNF, LTB, LTBR, RELB, NIN

Caption: NFκB pathway.Notes: (A) The canonical pathway starts with binding of TNF to its receptor, activating the IKK complex, which phosphorylates IκBα, promoting its polyubiquitination and further proteasome-dependent degradation. Free NFκB rapidly enters the nucleus, where it can activate the expression of specific genes, and noncanonical pathway induction leads to the activation of NIK, which phosphorylates and activates IKKα, phosphorylating p100, resulting in its ubiquitination and partial processing to p52. (B) In breast cancer ER+ tumors, IκBα phosphorylation is inhibited by estrogen in the canonical pathway. In contrast, some carcinogens like 7,12-dimethylbenz[a]anthracene (DMBA) increase NFκB. In the noncanonical pathway, the deletion of the NFκB2 gene leads to inhibition of target gene expression, while at the same time it promotes an increase in canonical pathway activity.
Paper: The crossroads of breast cancer progression: insights into the modulation of major signaling pathways. Fernando J Velloso, et al. Onco Targets Ther. 2017;10:5491-5524. PMC5701508, F8
Pathway figure: NFKB pathway.Notes: (A) The canonical pathway starts with binding of TNF to its receptor, activating the IKK complex, which phosphorylates IKBA, promoting its polyubiquitination and further proteasome-dependent degradation
